Cotargeting survival signaling pathways in cancer
Cotargeting survival signaling pathways in cancer. Steven Grant. J Clin Invest. 2008 Sep 2;118(9):3003-3006. PMC2518078, F1

Growth factor and other survival signals are transduced through receptor tyrosine kinases via adaptor proteins (such as GRB2 and the guanine-nucleotide exchange factor SOS) and activate Ras and its downstream targets, Raf and MEK1/2, which results in the activation of ERK1/2. ERK1/2 activation leads to perturbations in downstream targets that promote survival, i.e., downregulation of Bim and Bad and upregulation of myeloid cell leukemia sequence 1 (Mcl-1). Growth factor survival signaling proceeds through the PI3K pathway, a process that is amplified in cells deficient in the PTEN phosphatase. PI3K activates pyruvate dehydrogenase kinase isozyme 1 (PDK1) and AKT, which either directly or indirectly (i.e, via forkhead box O [FOXO]) inactivate proapoptotic molecules such as Bim and Bad. AKT also activates mTORC1/regulatory-associated protein of mTOR (RAPTOR) by relieving it of the inhibitory influence of the tuberous sclerosis 1/2 (TSC1/2) complex. It is postulated that pharmacologic inhibition of mTOR (e.g., by rapamycin or RAD001) leads, via an S6K1- and PI3K-dependent process, to activation of Ras and MEK/ERK, which promotes cell survival in the face of mTOR inhibition. Inhibition of mTOR may also provoke an autophagic response. Conversely, interruption of the MAPK pathway (i.e., by MEK1/2 inhibitors such as PD0325901) in the setting of mTOR inhibition promotes cell death through a Bim-dependent mechanism. 4EBP, EIF4E-binding protein; EIF4E, eukaryotic translation initiation factor 4E; GRB2, growth factor receptor–bound protein 2; PIP1, phosphatidylinositol 3-phosphate; PIP3, phosphatidylinositol-3,4,5-triphosphate.

Automatic matches of the figure's words to Homo sapiens gene names (unchecked): GRB2, PTEN, PDK1, BAD, TSC2, TSC1, RHEB, EIF4E
